Type: protein
Organism: Homo sapiens

Targets:
- [this protein] is a component of RNA Polymerase I (complex). PMID 22260999
- [this protein] is a component of RNA Polymerase II (complex). PMID 9852112
- [this protein] is a component of RNA Polymerase III (complex). PMID 12391170

Regulator: POLR2H
Identifier: P52434
Protein name: DNA-directed RNA polymerases I, II, and III subunit RPABC3